A human signalling or metabolic network element (an asterisk marks a variant)

[Definition]
CD70 -> CD27 -> TRAF2/5

[Steps]
1) CD70 activates CD27.
2) CD27 activates TRAF2/5 (TRAF2+TRAF5).

[Genes]
  CD70; CD70 molecule (GeneID 970)
  CD27; CD27 molecule (GeneID 939)
  TRAF2; TNF receptor associated factor 2 (GeneID 7186)
  TRAF5; TNF receptor associated factor 5 (GeneID 7188)

The network described above: CD70-CD27 signaling pathway
KEGG network element N01799, Homo sapiens
Type: Reference

[Network maps]
  TNF signaling (nt06516)

[References]
  Han BK et al. The CD27-CD70 pathway and pathogenesis of autoimmune disease. Semin Arthritis Rheum 45:496-501 (2016) PMID:26359318
  Jacobs J et al. CD70: An emerging target in cancer immunotherapy. Pharmacol Ther 155:1-10 (2015) PMID:26213107
